Current status of knowledge about the SA signaling pathway in rice
Development of disease-resistant rice using regulatory components of induced disease resistance. Hiroshi Takatsuji. Front Plant Sci. 2014;5:630. PMC4230042, F2

Current status of knowledge about the SA signaling pathway in rice. The rice SA pathway branches into OsNPR1- and WRKY45-dependent sub-pathways. OsNPR1 positively regulates defense reactions and suppresses JA signaling, and also down-regulates cellular activities such as photosynthesis, thereby playing a role in resource allocation during defense responses. WRKY45 positively regulates disease resistance through downstream transcription factors; WRKY62, OsNAC4, and HSF1. The role of WRKY62 in defense needs further investigation because there are conflicting data. The degradation of WRKY45 by the UPS has two effects: defense suppression in the absence of pathogens; and defense enhancement upon SA-pathway activation and/or pathogen infection. ABA signaling, which mediates abiotic stresses, negatively regulates the SA-pathway-dependent defense by acting upstream of WRKY45 and OsNPR1 (red lines). Cytokinin signaling, which is activated by M. oryzae infection, acts synergistically with the SA pathway to trigger defense responses, thereby possibly underpinning the priming effect (purple lines). WRKY13, a transcriptional repressor, positively regulates OsNPR1 and disease resistance by acting upstream of OsNPR1. WRKY13 also plays a role in down-regulating drought tolerance of rice through repressing SNAC1. By contrast, WRKY76 suppresses disease resistance while enhancing cold tolerance.
